# Pcdhb21
Organism: Mus musculus

Receptors in cell-cell communication lists:
1. Pcdhb21: listed by CellChatDB v2, ConnectomeDB2025; PCDH signalling; cell-cell contact; PMID 35253643, 32694982, 25171406